Reaction: S-adenosyl-L-methionine:(S)-reticuline 7-O-methyltransferase
KEGG reaction R10605

[Equation]
(S)-Reticuline + S-Adenosyl-L-methionine <=> (S)-Laudanine + S-Adenosyl-L-homocysteine

[Compounds]
S-Adenosyl-L-methionine (C00019, C15H22N6O5S)
S-Adenosyl-L-homocysteine (C00021, C14H20N6O5S)
(S)-Reticuline (C02105, C19H23NO4)
(S)-Laudanine (C20712, C20H25NO4)

[Substrate-product pairs]
S-Adenosyl-L-methionine / S-Adenosyl-L-homocysteine (RC00003)
(S)-Reticuline / (S)-Laudanine (RC00392)

[Enzymes]
(R,S)-reticuline 7-O-methyltransferase (EC 2.1.1.291)
